C1a-C2a:*-*:C1c-C2c; C1c-C2c:*-*:C1a+C1c+C2b-C2a+C1c+C2b
KEGG reaction class RC00237 (atom-type changes at the reaction centre, the different atoms and the matched atoms)

Substrate-product pairs
- Ergosterol / Ergosta-5,7,22,24(28)-tetraen-3beta-ol

Reactions
- Ergosterol + NADP+ <=> Ergosta-5,7,22,24(28)-tetraen-3beta-ol + NADPH + H+ (R05641)

Pathways
- Steroid biosynthesis (rn00100)
- Metabolic pathways (rn01100)
- Biosynthesis of secondary metabolites (rn01110)

Orthologs
- Delta24(24(1))-sterol reductase [EC:1.3.1.71] (K00223)
